# CYP21A2
Organism: Homo sapiens

Complexes listed under this subunit:
1. Desoxycorticosterone_byCYP21A2: CYP21A2 x3 [CellChatDB, CellPhoneDB, PDB; PDB:4y8w, PDB:5vbu]